Effect of PINK1 on Alzheimer’s disease-like pathology induced by intracerebroventricular injection of forskolin in rats
PINK1 overexpression prevents forskolin-induced tau hyperphosphorylation and oxidative stress in a rat model of Alzheimer’s disease. Xiao-juan Wang, et al. Acta Pharmacol Sin. 2022 Aug;43(8):1916-1927. PMC9343460, F8

PINK1 deficiency exacerbates ICV-FSK-induced mitochondrial dysfunction, antioxidant system damage, tau pathology, synaptic damage, and neuronal loss and ultimately enhances ICV-FSK-induced cognitive impairment in rats. Moreover, tau pathology damages mitochondria and forms a vicious cycle. Importantly, PINK1 overexpression alleviates tau hyperphosphorylation by restoring PI3K/Akt/GSK3β pathway activity, reversing the abnormal changes in mitochondrial dynamics, defective mitophagy, and ATP decrease in the rat hippocampus, activating the Nrf2 pathway to increase the expression of antioxidant proteins and reduce oxidative damage.

Possible Homo sapiens genes, matched automatically to the figure's text: GSK3B, KEAP1, MAF, NQO1
